Tretinoin
Leucoraja erinaceus, Comparative Toxicogenomics Database, MeSH D014212

Tretinoin results in increased activity of protein:
- NR1H5 (PMID 17567710)
